Yy1 (MGI:MGI:99150)
Organism: Mus musculus
Type: Gene Ontology causal activity model

Annotated activities:
- Yy1 has DNA binding [direct assay: PMID 12527199]
- Yy1 has DNA-binding transcription factor activity [direct assay: PMID 11861914]
- Yy1 has RNA binding [sequence orthology: PMID 21729784]
- Yy1 has RNA polymerase II cis-regulatory region sequence-specific DNA binding [direct assay: PMID 17107999]
- Yy1 acts causally upstream of or within regulation of DNA-templated transcription [direct assay: PMID 11861914]
- Yy1 acts causally upstream of or within anterior/posterior pattern specification (occurs in L1 vertebra) [mutant phenotype: PMID 16624538]
- Yy1 acts causally upstream of or within negative regulation of transcription by RNA polymerase II (input Srsf5) [direct assay: PMID 9857059]
- Yy1 acts causally upstream of or within anterior/posterior pattern specification (occurs in axial skeleton) [mutant phenotype: PMID 16624538]
- Yy1 acts causally upstream of or within anterior/posterior pattern specification (occurs in T8 vertebra) [mutant phenotype: PMID 16624538]
- Yy1 acts causally upstream of or within RNA localization [mutant phenotype: PMID 21729784]
- Yy1 acts causally upstream of or within negative regulation of transcription by RNA polymerase II [sequence orthology: PMID 9857059]
- Yy1 acts causally upstream of or within positive regulation of gene expression [direct assay: PMID 24101522]
- Yy1 acts causally upstream of or within camera-type eye morphogenesis [genetic interaction: PMID 16624538]
- Yy1 acts causally upstream of or within anterior/posterior pattern specification (occurs in T10 vertebra) [genetic interaction: PMID 16624538]
- Yy1 has protein binding; input Eed [physical interaction: PMID 17107999]
- Yy1 has protein binding; input Bmi1 [physical interaction: PMID 17107999]
- Yy1 has transcription cis-regulatory region binding [sequence orthology: PMID 9857059]
Other statements:
- Yy1 (located in nucleus (part of embryo; part of early embryonic cell (metazoa))) [direct assay: PMID 20720167]
- Yy1 (located in nucleus) [direct assay: PMID 9857059]
- Yy1 (part of PcG protein complex (part of femur)) [direct assay: PMID 17001316]
- Yy1 (part of PcG protein complex) [direct assay: PMID 16624538]
- Yy1 (part of transcription regulator complex) [direct assay: PMID 11861914]